Reaction: Pail345p hs 16 0 16 0 (MNXM147544) + ADP (MNXM40333) = Pail34p hs 16 0 16 0 (MNXM148393) + ATP (MNXM3)
Not balanced or not checked.

The same reaction in each source database:
- BiGG: ADP C10H12N5O10P2 + H+ + Pail345p hs 16 0 16 0[c] = ATP C10H12N5O13P3 + Pail34p hs 16 0 16 0[c]

Names: PI34P5K 16 0 16 0

Source identifiers: BiGG PI34P5K_16_0_16_0
MetaNetX MNXR102685
